A drug

[Properties]
- Formula: C17H19N3O3S
- Exact mass: 345.1147
- Mol weight: 345.42

[Efficacy]
- Antisecretory (gastric acid), Anti-ulcerative, Proton pump inhibitor

[Diseases]
- Duodenal ulcer
- Gastric ulcer
- Gastroesophageal reflux disease
- Zollinger-Ellison syndrome
- Multiple endocrine adenomas

[Targets]
- ATP4

[Pathways of the targets]
- Collecting duct acid secretion (hsa04966)
- Gastric acid secretion (hsa04971)

[Metabolism]
- Enzyme: CYP2C19; CYP3A4

[Class]
- Gastrointestinal agent
- DG01975  Agents for peptic ulcer
- DG01646  Proton pump inhibitor (PPI)
- Metabolizing enzyme substrate
- DG01639  CYP2C19 substrate
- DG01633  CYP3A/CYP3A4 substrate
- DG02913  CYP3A4 substrate

The drug described above: Omeprazole (JP19/USP/INN)
KEGG drug D00455
Also called: Prilosec (TN)

[Products]
- OMEPRAZOLE (A-S Medication Solutions), OMEPRAZOLE (A-S Medication Solutions), OMEPRAZOLE (A-S Medication Solutions), OMEPRAZOLE (A-S Medication Solutions), OMEPRAZOLE (A-S Medication Solutions), OMEPRAZOLE (A-S Medication Solutions), OMEPRAZOLE (A-S Medication Solutions), OMEPRAZOLE (A-S Medication Solutions), OMEPRAZOLE (A-S Medication Solutions), OMEPRAZOLE (A-S Medication Solutions), OMEPRAZOLE (A-S Medication Solutions), OMEPRAZOLE (A-S Medication Solutions), OMEPRAZOLE (A-S Medication Solutions), OMEPRAZOLE (A-S Medication Solutions), OMEPRAZOLE (A-S Medication Solutions), OMEPRAZOLE (A-S Medication Solutions), OMEPRAZOLE (A-S Medication Solutions), OMEPRAZOLE (A-S Medication Solutions), OMEPRAZOLE (A-S Medication Solutions), OMEPRAZOLE (A-S Medication Solutions), OMEPRAZOLE (Advanced Rx Pharmacy of Tennessee), OMEPRAZOLE (Advanced Rx Pharmacy of Tennessee), OMEPRAZOLE (Advanced Rx of Tennessee), OMEPRAZOLE (Advanced Rx of Tennessee), OMEPRAZOLE (Advanced Rx of Tennessee), OMEPRAZOLE (Advanced Rx of Tennessee), OMEPRAZOLE (American Health Packaging), OMEPRAZOLE (American Health Packaging), OMEPRAZOLE (Aphena Pharma Solutions - Tennessee), OMEPRAZOLE (Aphena Pharma Solutions - Tennessee), OMEPRAZOLE (Aphena Pharma Solutions - Tennessee), OMEPRAZOLE (Aphena Pharma Solutions - Tennessee), OMEPRAZOLE (Aphena Pharma Solutions - Tennessee), OMEPRAZOLE (Aphena Pharma Solutions - Tennessee), OMEPRAZOLE (Aphena Pharma Solutions - Tennessee), OMEPRAZOLE (Aphena Pharma Solutions - Tennessee), OMEPRAZOLE (Aphena Pharma Solutions - Tennessee), OMEPRAZOLE (Aphena Pharma Solutions - Tennessee), OMEPRAZOLE (Aphena Pharma Solutions - Tennessee), OMEPRAZOLE (Apotex Corp), OMEPRAZOLE (Asclemed USA), OMEPRAZOLE (Aurobindo Pharma Limited), OMEPRAZOLE (AvPAK), OMEPRAZOLE (Boswell Pharmacy Services LLC d/b/a BPS Wholesale), OMEPRAZOLE (Bryant Ranch Prepack), OMEPRAZOLE (Bryant Ranch Prepack), OMEPRAZOLE (Bryant Ranch Prepack), OMEPRAZOLE (Bryant Ranch Prepack), OMEPRAZOLE (Bryant Ranch Prepack), OMEPRAZOLE (Bryant Ranch Prepack), OMEPRAZOLE (Bryant Ranch Prepack), OMEPRAZOLE (Bryant Ranch Prepack), OMEPRAZOLE (Bryant Ranch Prepack), OMEPRAZOLE (Bryant Ranch Prepack), OMEPRAZOLE (Bryant Ranch Prepack), OMEPRAZOLE (Bryant Ranch Prepack), OMEPRAZOLE (Camber Pharmaceuticals), OMEPRAZOLE (Cardinal Health 107), OMEPRAZOLE (Chartwell RX), OMEPRAZOLE (Chartwell RX), OMEPRAZOLE (Coupler LLC), OMEPRAZOLE (Dr. Reddy's Laboratories Limited), OMEPRAZOLE (Dr. Reddy's Laboratories Limited), OMEPRAZOLE (Glenmark Pharmaceuticals), OMEPRAZOLE (Golden State Medical Supply), OMEPRAZOLE (Golden State Medical Supply), OMEPRAZOLE (Golden State Medical Supply), OMEPRAZOLE (HAWAII REPACK), OMEPRAZOLE (Lannett Company), OMEPRAZOLE (Major Pharmaceuticals), OMEPRAZOLE (NCS HealthCare of KY), OMEPRAZOLE (NCS HealthCare of KY), OMEPRAZOLE (NorthStar Rx LLC), OMEPRAZOLE (NorthStar Rx LLC), OMEPRAZOLE (Northwind Health Company), OMEPRAZOLE (Northwind Health Company), OMEPRAZOLE (Northwind Health Company), OMEPRAZOLE (Northwind Health Company), OMEPRAZOLE (Northwind Health Company), OMEPRAZOLE (NuCare Pharmaceuticals), OMEPRAZOLE (NuCare Pharmaceuticals), OMEPRAZOLE (NuCare Pharmaceuticals), OMEPRAZOLE (NuCare Pharmaceuticals), OMEPRAZOLE (NuCare Pharmaceuticals), OMEPRAZOLE (NuCare Pharmaceuticals), OMEPRAZOLE (NuCare Pharmaceuticals), OMEPRAZOLE (NuCare Pharmaceuticals), OMEPRAZOLE (NuCarePharmaceuticals), OMEPRAZOLE (PD-Rx Pharmaceuticals), OMEPRAZOLE (PD-Rx Pharmaceuticals), OMEPRAZOLE (PD-Rx Pharmaceuticals), OMEPRAZOLE (PD-Rx Pharmaceuticals), OMEPRAZOLE (PHOENIX RX LLC), OMEPRAZOLE (PHOENIX RX LLC), OMEPRAZOLE (Preferred Pharmaceuticals), OMEPRAZOLE (Preferred Pharmaceuticals), OMEPRAZOLE (Preferred Pharmaceuticals), OMEPRAZOLE (Preferred Pharmaceuticals), OMEPRAZOLE (Preferred Pharmaceuticals), OMEPRAZOLE (Preferred Phharmaceuticals), OMEPRAZOLE (Proficient Rx LP), OMEPRAZOLE (Proficient Rx LP), OMEPRAZOLE (Proficient Rx LP), OMEPRAZOLE (Proficient Rx LP), OMEPRAZOLE (Proficient Rx LP), OMEPRAZOLE (Proficient Rx LP), OMEPRAZOLE (Proficient Rx LP), OMEPRAZOLE (Proficient Rx LP), OMEPRAZOLE (Proficient Rx LP), OMEPRAZOLE (Proficient Rx LP), OMEPRAZOLE (Proficient Rx LP), OMEPRAZOLE (QPharma), OMEPRAZOLE (QPharma), OMEPRAZOLE (QPharma), OMEPRAZOLE (QPharma), OMEPRAZOLE (Quality Care Products), OMEPRAZOLE (Quallent Pharmaceuticals Health LLC), OMEPRAZOLE (Quallent Pharmaceuticals Health LLC), OMEPRAZOLE (REMEDYREPACK), OMEPRAZOLE (REMEDYREPACK), OMEPRAZOLE (REMEDYREPACK), OMEPRAZOLE (REMEDYREPACK), OMEPRAZOLE (Redpharm Drug), OMEPRAZOLE (Rising Pharma Holdings), OMEPRAZOLE (ST. MARY'S MEDICAL PARK PHARMACY), OMEPRAZOLE (Sandoz), OMEPRAZOLE (Sandoz), OMEPRAZOLE (Sandoz), OMEPRAZOLE (St. Mary's Medical Park Pharmacy), OMEPRAZOLE (St. Mary's Medical Park Pharmacy), OMEPRAZOLE (St. Mary's Medical Park Pharmacy), OMEPRAZOLE (Unit Dose Solutions), OMEPRAZOLE (Xiromed), OMEPRAZOLE (Zydus Lifesciences Limited), OMEPRAZOLE (Zydus Pharmaceuticals USA)

[Classification]
- Anatomical Therapeutic Chemical (ATC) classification > A ALIMENTARY TRACT AND METABOLISM > A02 DRUGS FOR ACID RELATED DISORDERS > A02B DRUGS FOR PEPTIC ULCER AND GASTRO-OESOPHAGEAL REFLUX DISEASE (GORD) > A02BC Proton pump inhibitors > A02BC01 Omeprazole
- USP drug classification > Gastrointestinal Agents > Proton Pump Inhibitors > Omeprazole
- Therapeutic category of drugs in Japan > 2  Agents affecting individual organs > 23  Digestive organ agents > 232  Peptic ulcer agents > 2329  Others
- Risk category of Japanese OTC drugs > Drugs requiring guidance > New approved switch OTC drugs > Omeprazole
- Drug groups > Gastrointestinal agent > DG01975  Agents for peptic ulcer > DG01646  Proton pump inhibitor (PPI) > DG00020  Omeprazole
- Drug groups > Metabolizing enzyme substrate > DG01639  CYP2C19 substrate > DG00020  Omeprazole
- Drug groups > Metabolizing enzyme substrate > DG01633  CYP3A/CYP3A4 substrate > DG02913  CYP3A4 substrate > DG00020  Omeprazole
- Target-based classification of drugs > Enzymes > Hydrolases (EC3) > ATPase > ATP4
- Drugs listed in the Japanese Pharmacopoeia > Chemicals
- Drug metabolizing enzymes and transporters [br08309.html] > Drug metabolizing enzymes
- Pharmacogenomic biomarkers [br08341.html] > Polymorphisms and mutations affecting drug response
- Rx-to-OTC switch list in the USA [br08315.html]

[Comment]
- Benzimidazole derivative
- Same as: C07324
- Therapeutic category: 2329
- ATC code: A02BC01
- Chemical structure group: DG00020
- Product (DG00020): D00455<JP/US> D05261<JP> D05259<US>
- Product (mixture): D11706<US>

[Cross-references]
- CAS: 73590-58-6
- PubChem: 7847521
- ChEBI: 77260 7772
- LigandBox: D00455
- J-GLOBAL: J33.884B
